HOXA11 (homeobox A11)
Signalling relations curated in SPIKE. Organism: Homo sapiens.

- Upstream: KMT2A activates (+) HOXA11. H3K4 methylation
- Upstream: KMT2A regulates (effect not stated) HOXA11 by transcription regulation [Guenther 2005, PMID 15941828]